Thiamin diphosphate biosynthesis

Organism: Pseudomonas aeruginosa PAO1
Source: PAMDB

Proteins
Phosphoribosylglycinamide formyltransferase 2 (purT, PA3751); Phosphoribosylformylglycinamidine cyclo-ligase (purM, PA0945); Thiamine-phosphate pyrophosphorylase (thiE, PA3976)

Metabolites
5'-Phosphoribosyl-N-formylglycinamide; Adenosine diphosphate; Carbon monoxide; Thiamine pyrophosphate; Phosphate; Carbon dioxide; 5'-Deoxyadenosine; Water; Thiamine monophosphate; Pyrophosphate; Phosphoribosyl pyrophosphate; 2-(Formamido)-N1-(5-phospho-D-ribosyl)acetamidine; Hydrogen Ion; Adenosine triphosphate; L-Glutamine; L-Methionine; Glycine; 5-Phosphoribosylamine; Formic acid; S-Adenosylmethionine; L-Glutamic acid; 5-Aminoimidazole ribonucleotide